Reaction: aldoxime,NADPH:oxygen oxidoreductase (adding cysteine)
KEGG reaction R08685

[Equation]
Aldoxime + NADPH + Oxygen + L-Cysteine + H+ <=> S-Alkyl-thiohydroximate + NADP+ + 2 H2O

[Compounds]
H2O (C00001, H2O)
NADPH (C00005, C21H30N7O17P3)
NADP+ (C00006, C21H29N7O17P3)
Oxygen (C00007, O2)
H+ (C00080, H)
L-Cysteine (C00097, C3H7NO2S)
Aliphatic aldoxime (C02658, CH2NOR)
S-Alkyl-thiohydroximate (C17262, C4H7N2O3SR)

[Substrate-product pairs]
NADPH / NADP+ (RC00001)
L-Cysteine / S-Alkyl-thiohydroximate (RC01705)
Aliphatic aldoxime / S-Alkyl-thiohydroximate (RC02344)

[Enzymes]
(EC 1.14.-.-)

[Comment]
From aliphatic amino acid:CYP83A1 (see R08666)
From aromatic amino acid:CYP83B1 (see R08168, R08653 and R10671)
two-step reaction (see R08607+R08608)
